Relations of Homo sapiens RIMBP2 in Comparative Toxicogenomics Database, through Pathway Commons
Pathway Commons computed the links between genes from records about chemicals. Many just mean that two genes share a chemical or a treatment in the cited papers.

RIMBP2 has its expression controlled by NOG [PMID 27188386].
RIMBP2 is affected by Arsenic [PMID 25304211]; Arsenic Trioxide [PMID 26705709]; CGP 52608 [PMID 28238834]; aflatoxin B1 [PMID 27153756, 30157460]; all-trans-retinoic acid [PMID 23724009]; atrazine [PMID 22378314, 25929836]; benzo[a]pyrene [PMID 27901495, 30157460]; bis(2-ethylhexyl) phthalate [PMID 31163220]; bisphenol A [PMID 31601247, 33476716]; dorsomorphin [PMID 27188386]; fulvestrant [PMID 31601247]; lead(0) [PMID 28903495]; malathion [PMID 37047231]; methylmercury chloride [PMID 28001369]; nickel atom [PMID 24768652, 25583101]; progesterone [PMID 17404688]; sodium arsenite [PMID 29301061]; trichostatin A [PMID 24935251]; valproic acid [PMID 23179753, 24383497, 24935251, 25979313, 26272509, 27188386 and 2 more].
RIMBP2 is in a complex with RORA.